Ripk1 (receptor (TNFRSF)-interacting serine-threonine kinase 1)
Mus musculus, PhosphoSitePlus kinase-substrate dataset

Notation: residue and position, then seven residues on each side, with modifiable residues in lower case

Substrates (3):
- Dnm1l (dynamin 1-like): S622 PIPIMPAsPQKGHAV (in vivo)
- Ripk1 (receptor (TNFRSF)-interacting serine-threonine kinase 1): S166 VASFKTWsKLTKEKD in PK_Tyr_Ser-Thr (in vivo); S166 VASFKTWsKLTKEKD in PK_Tyr_Ser-Thr (in vivo, human kinase)
- Stat1 (signal transducer and activator of transcription 1): S727 tDNLLPMsPEEFDEM in STAT1_TAZ2bind (in vivo, human kinase)
